PET122 (SGD:S000000955)
Organism: Saccharomyces cerevisiae S288C
Type: Gene Ontology causal activity model

Annotated activities:
- PET122 acts in positive regulation of mitochondrial translation [mutant phenotype: PMID 2833749]
- PET122 acts in mitochondrial respiratory chain complex IV assembly [mutant phenotype: PMID 2833749]
- PET122 has translation initiation factor activity [mutant phenotype: PMID 2833749]
Other statements:
- PET122 (located in mitochondrial inner membrane) [direct assay: PMID 12529447]
- PET122 (located in mitochondrion) [high throughput direct assay: PMID 16823961]